PSG2
Organism: Homo sapiens
Identifier: P11465
Protein name: Pregnancy-specific beta-1-glycoprotein 2

Regulation collected from pathway and interaction resources:
1. Binding partners, no direction known: SMAD4 [HPRD, SPIKE; PMID 15231748]

Intercellular roles and location: ecm, ligand, secreted